Fibrinogen

Organism: Homo sapiens

Reactions it takes part in
Fibrinogen => Fibrin (loose); catalysed by Thrombin

Regulation
Fibrinogen activates (+) Glycoprotein IIb/IIIa

Subunits
Fibrinogen alpha chain (FGA, UniProt P02671)
Fibrinogen beta chain (FGB, UniProt P02675)
Fibrinogen gamma chain (FGG, UniProt P02679). Fibrinogen has a double function:yielding monomers that polymerize into fibrin and acting as a cofactor in platelet aggregation